Relations of Homo sapiens RAPGEF3 in PathBank, through Pathway Commons
These relations were computed from reaction records, so a cited paper may support only one of the underlying steps.

RAPGEF3 catalyses a step that follows the step catalysed by ADCY2; GNAS.